Regulon: PhnF regulon
Organism: Roseovarius nubinhibens ISM
Source: RegPrecise 3
Regulator type: Transcription factor
Regulation mode: repressor
Size: 9 genes in 2 operons
Method: comparative genomics reconstruction; positions are relative to the first gene's start codon
Biological process: Phosphonate utilization
Regulator family: GntR/Others
Regulator locus tag: ISM_06265
Regulog: PhnF - Rhodobacterales

Regulated operons:
Operon phnG-phnH-phnI-phnJ-phnK-phnL-phnN-phnM
  Site: TTGTATAATAACATAGACAA at -39 (score 5.6)
  phnG (ISM_06260): Methylphosphonate degradation complex, carbon-phosphorus lyase subunit PhnG
  phnH (ISM_06255): Methylphosphonate degradation complex, carbon-phosphorus lyase subunit PhnH
  phnI (ISM_06250): Methylphosphonate degradation complex, carbon-phosphorus lyase subunit PhnI
  phnJ (ISM_06245): Methylphosphonate degradation complex, carbon-phosphorus lyase subunit PhnJ
  phnK (ISM_06240): Methylphosphonate degradation complex, carbon-phosphorus lyase subunit PhnK
  phnL (ISM_06235): Methylphosphonate degradation complex, carbon-phosphorus lyase subunit PhnL
  phnN (ISM_06230): Ribose 1,5-bisphosphokinase activity (phosphoribosyl diphosphate forming)
  phnM (ISM_06225): Alpha-D-ribose-1-methylphosphonate-5-triphosphate hydrolase
Operon phnF
  Site: TTGTCTATGTTATTATACAA at -94 (score 5.5)
  phnF (ISM_06265): Transcriptional regulator for phosphonate utilization, GntR family
